Left side:
- L-lysine [L-lysinium(1+)] (outside): CHEBI:32551; formula C6H15N2O2, charge 1; SMILES [NH3+]CCCC[C@H]([NH3+])C(=O)[O-]
- H(+) [hydron] (inside): CHEBI:15378; formula H, charge 1; SMILES [H+]
Right side:
- L-lysine [L-lysinium(1+)] (inside): CHEBI:32551; formula C6H15N2O2, charge 1; SMILES [NH3+]CCCC[C@H]([NH3+])C(=O)[O-]
- H(+) [hydron] (outside): CHEBI:15378; formula H, charge 1; SMILES [H+]
Reaction SMILES (left to right): [NH3+]CCCC[C@H]([NH3+])C(=O)[O-].[H+]>>[NH3+]CCCC[C@H]([NH3+])C(=O)[O-].[H+]
Status: approved, transport across a membrane, chemically balanced.

Enzymes curated in Swiss-Prot (3 proteins, 3 organisms):
- Rattus norvegicus (Rat): Slc25a15, Mitochondrial ornithine transporter 1 (A0A0G2K309; experimental; PMID:10417335)
- Homo sapiens (Human): SLC25A15, Mitochondrial ornithine transporter 1 (Q9Y619; by similarity)
- Mus musculus (Mouse): Slc25a15, Mitochondrial ornithine transporter 1 (Q9WVD5; by similarity)

Literature: PMID:10417335

These participants make up RHEA:70795: L-lysine(out) + H(+)(in) = L-lysine(in) + H(+)(out)
